nr3c1 (ZFIN:ZDB-GENE-050522-503)
GO-CAM causal activity model. Organism: Danio rerio.

Annotated activities:
- nr3c1 acts causally upstream of or within regulation of hematopoietic stem cell differentiation [mutant phenotype: PMID 27424782]
- nr3c1 acts causally upstream of or within response to cortisol [direct assay, mutant phenotype: PMID 18096659, PMID 24205060]
- nr3c1 acts causally upstream of or within embryonic viscerocranium morphogenesis [mutant phenotype: PMID 21360790]
- nr3c1 acts causally upstream of or within calcium ion import [mutant phenotype: PMID 21887296]
- nr3c1 acts causally upstream of or within multicellular organismal response to stress [expression pattern: PMID 25748166]
- nr3c1 acts causally upstream of or within calcium ion homeostasis [mutant phenotype: PMID 24205060]
- nr3c1 acts causally upstream of or within proton export across plasma membrane [mutant phenotype: PMID 26635615]
- nr3c1 acts causally upstream of or within circadian behavior [genetic interaction: PMID 26889812]
- nr3c1 acts causally upstream of or within response to dexamethasone [direct assay: PMID 18096659]
- nr3c1 acts causally upstream of or within regulation of DNA-templated transcription [direct assay: PMID 18096659]
- nr3c1 acts causally upstream of or within monoatomic ion homeostasis [mutant phenotype: PMID 24205060]
- nr3c1 acts causally upstream of or within response to glucocorticoid [mutant phenotype: PMID 17848559]
- nr3c1 acts causally upstream of or within sodium ion homeostasis [mutant phenotype: PMID 24205060]
- nr3c1 acts causally upstream of or within chordate embryonic development [mutant phenotype: PMID 21360790]
- nr3c1 acts causally upstream of or within positive regulation of DNA-templated transcription [direct assay: PMID 18096659]
- nr3c1 acts causally upstream of or within light adaption [mutant phenotype: PMID 24068988]
- nr3c1 has nuclear glucocorticoid receptor activity [direct assay: PMID 18096659]
Other statements:
- nr3c1 (located in cytoplasm) [direct assay: PMID 18096659]
- nr3c1 (located in nucleus) [direct assay: PMID 18096659]